Pathway figure: Research on nitrogen transformation pathways of a thermophilic heterotrophic nitrifying bacterial consortium GW7
Paper: Research on nitrogen transformation pathways of a thermophilic heterotrophic nitrifying bacterial consortium GW7. Yongqi Ma, et al. Front Microbiol. 2025;16(NA). PMC12257491, F9

Caption: Possible nitrogen transformation pathway of thermophilic consortium GW7
